MNXR179498: RXN-7676

Reaction: 7(1)-hydroxychlorophyllide a + NADP(+) = chlorophyllide a + O2 + NADPH
Not balanced or not checked.

The same reaction in each source database:
- ModelSEED rxn30915 (RXN-7676; reac_961): NADPH + O2 + Chlorophyllide = NADP + 7-Hydroxychlorophyllide a
